Curated chemical-gene interactions, Comparative Toxicogenomics Database
Organism: Mus musculus

The compound results in increased expression of protein:
- Klf7, Nfkb1, Snai1, Twist1 (PMID 38184286)
- Mdm2, Myc, Pcna (PMID 12135628)
- Cdkn1b, Trp53 (PMID 11516527)
- H2ax, Mki67 (PMID 38563870)
- Bcl2 (PMID 20434464)
- Parp1 (PMID 26954031)

The compound results in decreased expression of mRNA:
- Bad, Bax, Bid, Casp3, Cycs (PMID 20434464)
- Ccnb1, Pcna (PMID 11516527)
- Cdh1 (PMID 38184286)
- Cdkn1b (PMID 12135628)

The compound results in decreased expression of protein:
- Apaf1, Bax, Casp3, Casp9, Cycs (PMID 20434464)
- Bcl2 (PMID 16019050)

The compound results in increased expression of mRNA:
- Cdh2, Klf7, Vim (PMID 38184286)
- Bcl2, Bcl2l1 (PMID 20434464)
- Ccng1 (PMID 11516527)

The compound results in increased activity of protein:
- Casp3, Casp9 (PMID 16019050)
- Parp1 (PMID 11593040)

The compound results in increased secretion of protein:
- Il1b, Il6 (PMID 38184286)

The compound affects the cleavage of protein:
- Parp1 (PMID 20434464)

The compound results in increased phosphorylation of protein:
- Rela (PMID 38184286)

Interactions in context:
- [the compound co-treated with Cadmium Chloride] results in increased expression of ABL1 mRNA (PMID 19840844)
- [the compound co-treated with Okadaic Acid] results in increased expression of ABL1 mRNA (PMID 19840844)
- [the compound co-treated with Tetradecanoylphorbol Acetate] results in increased expression of ABL1 mRNA (PMID 19840844)
- [the compound co-treated with Cadmium Chloride] results in increased expression of AGT mRNA (PMID 19840844)
- [the compound co-treated with Okadaic Acid] results in increased expression of AGT mRNA (PMID 19840844)
- [the compound co-treated with Tetradecanoylphorbol Acetate] results in increased expression of AGT mRNA (PMID 19840844)
- [the compound co-treated with Cadmium Chloride] results in decreased expression of ALDH1A1 mRNA (PMID 19840844)
- [the compound co-treated with Okadaic Acid] results in decreased expression of ALDH1A1 mRNA (PMID 19840844)
- [the compound co-treated with Tetradecanoylphorbol Acetate] results in decreased expression of ALDH1A1 mRNA (PMID 19840844)
- [the compound co-treated with Okadaic Acid] results in increased expression of ANXA5 mRNA (PMID 19840844)
- APAF1 protein affects the susceptibility to the compound (PMID 16019050)
- Eugenol inhibits the reaction [the compound results in decreased expression of APAF1 protein] (PMID 20434464)
- [the compound co-treated with Cadmium Chloride] results in decreased expression of APP mRNA (PMID 19840844)
- [the compound co-treated with Okadaic Acid] results in decreased expression of APP mRNA (PMID 19840844)
- [the compound co-treated with Tetradecanoylphorbol Acetate] results in decreased expression of APP mRNA (PMID 19840844)
- ATM gene mutant form results in increased susceptibility to the compound (PMID 15010311)
- Eugenol inhibits the reaction [the compound results in decreased expression of BAD mRNA] (PMID 20434464)
- Eugenol inhibits the reaction [the compound results in decreased expression of BAX mRNA] (PMID 20434464)
- Eugenol inhibits the reaction [the compound results in decreased expression of BAX protein] (PMID 20434464)
- [the compound co-treated with Okadaic Acid] results in increased expression of BCAT2 mRNA (PMID 19840844)
- Eugenol inhibits the reaction [the compound results in increased expression of BCL2 mRNA] (PMID 20434464)
- Eugenol inhibits the reaction [the compound results in increased expression of BCL2 protein] (PMID 20434464)
- Eugenol inhibits the reaction [the compound results in increased expression of BCL2L1 mRNA] (PMID 20434464)
- [the compound co-treated with Cadmium Chloride] results in decreased expression of BGN mRNA (PMID 19840844)
- [the compound co-treated with Okadaic Acid] results in decreased expression of BGN mRNA (PMID 19840844)
- [the compound co-treated with Tetradecanoylphorbol Acetate] results in decreased expression of BGN mRNA (PMID 19840844)
- Eugenol inhibits the reaction [the compound results in decreased expression of BID mRNA] (PMID 20434464)
- [the compound co-treated with Okadaic Acid] results in increased expression of BLVRB mRNA (PMID 19840844)
- [the compound co-treated with Cadmium Chloride] results in increased expression of CALM1 mRNA (PMID 19840844)
- [the compound co-treated with Okadaic Acid] results in increased expression of CALM1 mRNA (PMID 19840844)
- [the compound co-treated with Tetradecanoylphorbol Acetate] results in increased expression of CALM1 mRNA (PMID 19840844)
- Eugenol inhibits the reaction [the compound results in decreased expression of CASP3 mRNA] (PMID 20434464)
- Eugenol inhibits the reaction [the compound results in decreased expression of CASP3 protein] (PMID 20434464)
- N-(oxo-5,6-dihydrophenanthridin-2-yl)-N,N-dimethylacetamide hydrochloride promotes the reaction [the compound results in increased activity of CASP3 protein] (PMID 17428624)
- Eugenol inhibits the reaction [the compound results in decreased expression of CASP9 protein] (PMID 20434464)
- [the compound co-treated with Cadmium Chloride] results in increased expression of CCNB1 mRNA (PMID 12135628)
- [the compound co-treated with Cadmium Chloride] results in increased expression of CCND1 protein (PMID 12135628)
- [the compound co-treated with Cadmium Chloride] results in increased expression of CCT2 mRNA (PMID 19840844)
- [the compound co-treated with Cadmium Chloride] results in increased expression of CD9 mRNA (PMID 19840844)
- [the compound co-treated with Okadaic Acid] results in increased expression of CD9 mRNA (PMID 19840844)
- [the compound co-treated with Tetradecanoylphorbol Acetate] results in increased expression of CD9 mRNA (PMID 19840844)
- KLF7 protein promotes the reaction [the compound results in decreased expression of CDH1 mRNA] (PMID 38184286)
- KLF7 protein promotes the reaction [the compound results in increased expression of CDH2 mRNA] (PMID 38184286)
- [the compound co-treated with Cadmium Chloride] results in increased expression of CDK4 protein (PMID 12135628)
- Cadmium Chloride inhibits the reaction [the compound results in increased expression of CDKN1B protein] (PMID 11516527, 12135628)
- Cadmium Chloride promotes the reaction [the compound results in decreased expression of CDKN1B mRNA] (PMID 12135628)
- [the compound co-treated with Cadmium Chloride] results in increased expression of CLTA mRNA (PMID 19840844)
- [the compound co-treated with Okadaic Acid] results in increased expression of CLTA mRNA (PMID 19840844)
- [the compound co-treated with Tetradecanoylphorbol Acetate] results in increased expression of CLTA mRNA (PMID 19840844)
- [the compound co-treated with Cadmium Chloride] results in decreased expression of COL1A2 mRNA (PMID 19840844)
- [the compound co-treated with Okadaic Acid] results in decreased expression of COL1A2 mRNA (PMID 19840844)
- [the compound co-treated with Tetradecanoylphorbol Acetate] results in decreased expression of COL1A2 mRNA (PMID 19840844)
- [the compound co-treated with Cadmium Chloride] results in decreased expression of COL6A1 mRNA (PMID 19840844)
- [the compound co-treated with Okadaic Acid] results in decreased expression of COL6A1 mRNA (PMID 19840844)
- [the compound co-treated with Tetradecanoylphorbol Acetate] results in decreased expression of COL6A1 mRNA (PMID 19840844)
- [the compound co-treated with Cadmium Chloride] results in decreased expression of COL8A1 mRNA (PMID 19840844)
- [the compound co-treated with Okadaic Acid] results in decreased expression of COL8A1 mRNA (PMID 19840844)
- [the compound co-treated with Tetradecanoylphorbol Acetate] results in decreased expression of COL8A1 mRNA (PMID 19840844)
- [the compound co-treated with Tetradecanoylphorbol Acetate] results in increased expression of COX6A1 mRNA (PMID 19840844)
- [the compound co-treated with Tetradecanoylphorbol Acetate] results in increased expression of COX8A mRNA (PMID 19840844)
- [the compound co-treated with Cadmium Chloride] results in decreased expression of CTSB mRNA (PMID 19840844)
- [the compound co-treated with Okadaic Acid] results in decreased expression of CTSB mRNA (PMID 19840844)
- [the compound co-treated with Tetradecanoylphorbol Acetate] results in decreased expression of CTSB mRNA (PMID 19840844)
- [the compound co-treated with Cadmium Chloride] results in increased expression of CTSL mRNA (PMID 19840844)
- [the compound co-treated with Okadaic Acid] results in increased expression of CTSL mRNA (PMID 19840844)
- [the compound co-treated with Tetradecanoylphorbol Acetate] results in increased expression of CTSL mRNA (PMID 19840844)
- [the compound co-treated with Okadaic Acid] results in increased expression of CXCL12 mRNA (PMID 19840844)
- Eugenol inhibits the reaction [the compound results in decreased expression of CYCS mRNA] (PMID 20434464)
- Eugenol inhibits the reaction [the compound results in decreased expression of CYCS protein] (PMID 20434464)
- [the compound co-treated with Cadmium Chloride] results in decreased expression of DLG1 mRNA (PMID 19840844)
- [the compound co-treated with Okadaic Acid] results in decreased expression of DLG1 mRNA (PMID 19840844)
- [the compound co-treated with Tetradecanoylphorbol Acetate] results in decreased expression of DLG1 mRNA (PMID 19840844)
- [the compound co-treated with Cadmium Chloride] results in increased expression of EGR1 mRNA (PMID 19840844)
- [the compound co-treated with Tetradecanoylphorbol Acetate] results in increased expression of EIF1 mRNA (PMID 19840844)
- [the compound co-treated with Cadmium Chloride] results in increased expression of EIF5A mRNA (PMID 19840844)
- [the compound co-treated with Cadmium Chloride] results in increased expression of EPS8 mRNA (PMID 19840844)
- [the compound co-treated with Cadmium Chloride] results in increased expression of FAU mRNA (PMID 19840844)
- [the compound co-treated with Okadaic Acid] results in increased expression of FAU mRNA (PMID 19840844)
- [the compound co-treated with Tetradecanoylphorbol Acetate] results in increased expression of FAU mRNA (PMID 19840844)
- [the compound co-treated with Cadmium Chloride] results in decreased expression of FSTL1 mRNA (PMID 19840844)
- [the compound co-treated with Okadaic Acid] results in decreased expression of FSTL1 mRNA (PMID 19840844)
- [the compound co-treated with Tetradecanoylphorbol Acetate] results in decreased expression of FSTL1 mRNA (PMID 19840844)
- [the compound co-treated with Cadmium Chloride] results in decreased expression of GJA1 mRNA (PMID 19840844)
- [the compound co-treated with Okadaic Acid] results in decreased expression of GJA1 mRNA (PMID 19840844)
- [the compound co-treated with Tetradecanoylphorbol Acetate] results in decreased expression of GJA1 mRNA (PMID 19840844)
- [the compound co-treated with Cadmium Chloride] results in decreased expression of GPC4 mRNA (PMID 19840844)
- [the compound co-treated with Okadaic Acid] results in decreased expression of GPC4 mRNA (PMID 19840844)
- [the compound co-treated with Tetradecanoylphorbol Acetate] results in decreased expression of GPC4 mRNA (PMID 19840844)
- [the compound co-treated with Cadmium Chloride] results in decreased expression of GSTM2 mRNA (PMID 19840844)
- [the compound co-treated with Okadaic Acid] results in decreased expression of GSTM2 mRNA (PMID 19840844)
- [the compound co-treated with Tetradecanoylphorbol Acetate] results in decreased expression of GSTM2 mRNA (PMID 19840844)
- [the compound co-treated with Cadmium Chloride] results in increased expression of GSTO1 mRNA (PMID 19840844)
- [the compound co-treated with Okadaic Acid] results in increased expression of GSTO1 mRNA (PMID 19840844)
- [the compound co-treated with Tetradecanoylphorbol Acetate] results in increased expression of GSTO1 mRNA (PMID 19840844)
- [the compound co-treated with Cadmium Chloride] results in increased expression of GSTP1 mRNA (PMID 19840844)
- [the compound co-treated with Okadaic Acid] results in increased expression of GSTP1 mRNA (PMID 19840844)
- [the compound co-treated with Tetradecanoylphorbol Acetate] results in increased expression of GSTP1 mRNA (PMID 19840844)
- [the compound co-treated with Cadmium Chloride] results in increased expression of HPRT1 mRNA (PMID 19840844)
- [the compound co-treated with Okadaic Acid] results in increased expression of HPRT1 mRNA (PMID 19840844)
- [the compound co-treated with Tetradecanoylphorbol Acetate] results in increased expression of HPRT1 mRNA (PMID 19840844)
- [the compound co-treated with Cadmium Chloride] results in increased expression of HSP90AA1 mRNA (PMID 19840844)
- [the compound co-treated with Cadmium Chloride] results in increased expression of HSP90AB1 mRNA (PMID 19840844)
- [the compound co-treated with Cadmium Chloride] results in increased expression of HSPD1 mRNA (PMID 19840844)
- [the compound co-treated with Cadmium Chloride] results in decreased expression of IER3 mRNA (PMID 19840844)
- [the compound co-treated with Okadaic Acid] results in decreased expression of IER3 mRNA (PMID 19840844)
- [the compound co-treated with Tetradecanoylphorbol Acetate] results in decreased expression of IER3 mRNA (PMID 19840844)
- KLF7 protein promotes the reaction [the compound results in increased secretion of IL1B protein] (PMID 38184286)
- KLF7 protein promotes the reaction [the compound results in increased secretion of IL6 protein] (PMID 38184286)
- [the compound co-treated with Cadmium Chloride] results in decreased expression of IRAK1 mRNA (PMID 19840844)
- [the compound co-treated with Okadaic Acid] results in decreased expression of IRAK1 mRNA (PMID 19840844)
- [the compound co-treated with Tetradecanoylphorbol Acetate] results in decreased expression of IRAK1 mRNA (PMID 19840844)
- [the compound co-treated with Cadmium Chloride] results in increased expression of JMJD6 mRNA (PMID 19840844)
- [the compound co-treated with Cadmium Chloride] results in increased expression of JPT1 mRNA (PMID 19840844)
- KLF7 protein promotes the reaction [the compound results in increased expression of NFKB1 protein] (PMID 38184286)
- KLF7 protein promotes the reaction [the compound results in increased expression of SNAI1 protein] (PMID 38184286)
- KLF7 protein promotes the reaction [the compound results in increased expression of TWIST1 protein] (PMID 38184286)
- KLF7 protein promotes the reaction [the compound results in increased expression of VIM mRNA] (PMID 38184286)
- KLF7 protein promotes the reaction [the compound results in increased phosphorylation of RELA protein] (PMID 38184286)
- [the compound co-treated with Tetradecanoylphorbol Acetate] results in increased expression of LGALS3 mRNA (PMID 19840844)
- [the compound co-treated with Cadmium Chloride] results in decreased expression of LOX mRNA (PMID 19840844)
- [the compound co-treated with Okadaic Acid] results in decreased expression of LOX mRNA (PMID 19840844)
- [the compound co-treated with Tetradecanoylphorbol Acetate] results in decreased expression of LOX mRNA (PMID 19840844)
- [the compound co-treated with Cadmium Chloride] results in decreased expression of LPL mRNA (PMID 19840844)
- [the compound co-treated with Okadaic Acid] results in decreased expression of LPL mRNA (PMID 19840844)
- [the compound co-treated with Tetradecanoylphorbol Acetate] results in decreased expression of LPL mRNA (PMID 19840844)
- [the compound co-treated with Cadmium Chloride] results in increased expression of MAP3K12 mRNA (PMID 19840844)
- [the compound co-treated with Okadaic Acid] results in increased expression of MAP3K12 mRNA (PMID 19840844)
- [the compound co-treated with Tetradecanoylphorbol Acetate] results in increased expression of MAP3K12 mRNA (PMID 19840844)
- [the compound co-treated with Cadmium Chloride] results in decreased expression of MARCKS mRNA (PMID 19840844)
- [the compound co-treated with Okadaic Acid] results in decreased expression of MARCKS mRNA (PMID 19840844)
- [the compound co-treated with Tetradecanoylphorbol Acetate] results in decreased expression of MARCKS mRNA (PMID 19840844)
- [the compound co-treated with Cadmium Chloride] results in increased expression of MCM2 mRNA (PMID 19840844)
- [the compound co-treated with Cadmium Chloride] results in increased expression of MCM6 mRNA (PMID 19840844)
- Cadmium Chloride promotes the reaction [the compound results in increased expression of MDM2 protein] (PMID 12135628)
- MGMT protein results in decreased susceptibility to the compound (PMID 15010311)
- [the compound co-treated with Okadaic Acid] results in increased expression of MGST3 mRNA (PMID 19840844)
- [the compound co-treated with Okadaic Acid] results in increased expression of MMP2 mRNA (PMID 19840844)
- [the compound co-treated with Cadmium Chloride] results in decreased expression of MPP1 mRNA (PMID 19840844)
- [the compound co-treated with Okadaic Acid] results in decreased expression of MPP1 mRNA (PMID 19840844)
- [the compound co-treated with Tetradecanoylphorbol Acetate] results in decreased expression of MPP1 mRNA (PMID 19840844)
- [the compound co-treated with Cadmium Chloride] results in increased expression of MT1 mRNA (PMID 19840844)
- [the compound co-treated with Okadaic Acid] results in increased expression of MT1 mRNA (PMID 19840844)
- [the compound co-treated with Tetradecanoylphorbol Acetate] results in increased expression of MT1 mRNA (PMID 19840844)
- MUTYH protein promotes the reaction [the compound results in increased expression of PARP1 protein] (PMID 26954031)
- Cadmium Chloride promotes the reaction [the compound results in increased expression of MYC protein] (PMID 12135628)
- [the compound co-treated with Cadmium Chloride] results in increased expression of ODC1 mRNA (PMID 19840844)
- [the compound co-treated with Cadmium Chloride] results in increased expression of PA2G4 mRNA (PMID 19840844)
- benzamide inhibits the reaction [PARG affects the susceptibility to the compound] (PMID 15591342)
- [Hydrolyzable Tannins results in decreased activity of PARG protein] which results in decreased susceptibility to the compound (PMID 11593040)
- [nobotanin B results in decreased activity of PARG protein] which results in decreased susceptibility to the compound (PMID 11593040)
- PARG affects the susceptibility to the compound (PMID 15591342)
- benzamide inhibits the reaction [[the compound results in increased activity of PARP1 protein] which results in decreased abundance of NAD] (PMID 11593040)
- [benzamide results in decreased activity of PARP1 protein] which results in decreased susceptibility to the compound (PMID 11593040)
- Eugenol affects the reaction [the compound affects the cleavage of PARP1 protein] (PMID 20434464)
- Hydrolyzable Tannins inhibits the reaction [[the compound results in increased activity of PARP1 protein] which results in decreased abundance of NAD] (PMID 11593040)
- [the compound results in increased activity of PARP1 protein] which results in decreased abundance of NAD (PMID 11593040)
- [the compound co-treated with Cadmium Chloride] results in increased expression of PCBP2 mRNA (PMID 19840844)
- [the compound co-treated with Okadaic Acid] results in increased expression of PCBP2 mRNA (PMID 19840844)
- [the compound co-treated with Tetradecanoylphorbol Acetate] results in increased expression of PCBP2 mRNA (PMID 19840844)
- Cadmium Chloride inhibits the reaction [the compound results in decreased expression of PCNA mRNA] (PMID 11516527)
- Cadmium Chloride promotes the reaction [the compound results in increased expression of PCNA protein] (PMID 12135628)
- [the compound co-treated with Cadmium Chloride] results in increased expression of PCNA mRNA (PMID 12135628, 19840844)
- [the compound co-treated with Okadaic Acid] results in increased expression of PCNA mRNA (PMID 19840844)
- [the compound co-treated with Tetradecanoylphorbol Acetate] results in increased expression of PCNA mRNA (PMID 19840844)
- [the compound co-treated with Cadmium Chloride] results in decreased expression of PDGFRA mRNA (PMID 19840844)
- [the compound co-treated with Okadaic Acid] results in decreased expression of PDGFRA mRNA (PMID 19840844)
- [the compound co-treated with Tetradecanoylphorbol Acetate] results in decreased expression of PDGFRA mRNA (PMID 19840844)
- [the compound co-treated with Cadmium Chloride] results in increased expression of PDIA3 mRNA (PMID 19840844)
- [the compound co-treated with Okadaic Acid] results in increased expression of PDIA3 mRNA (PMID 19840844)
- [the compound co-treated with Tetradecanoylphorbol Acetate] results in increased expression of PDIA3 mRNA (PMID 19840844)
- [the compound co-treated with Cadmium Chloride] results in decreased expression of PODXL mRNA (PMID 19840844)
- [the compound co-treated with Okadaic Acid] results in decreased expression of PODXL mRNA (PMID 19840844)
- PTEN protein results in decreased susceptibility to the compound (PMID 20530668)
- [the compound co-treated with Cadmium Chloride] results in decreased expression of PTN mRNA (PMID 19840844)
- [the compound co-treated with Okadaic Acid] results in decreased expression of PTN mRNA (PMID 19840844)
- [the compound co-treated with Tetradecanoylphorbol Acetate] results in decreased expression of PTN mRNA (PMID 19840844)
- [the compound co-treated with Cadmium Chloride] results in increased expression of PTTG1 mRNA (PMID 19840844)
- [the compound co-treated with Okadaic Acid] results in increased expression of PTTG1 mRNA (PMID 19840844)
- [the compound co-treated with Tetradecanoylphorbol Acetate] results in increased expression of PTTG1 mRNA (PMID 19840844)
- [the compound co-treated with Okadaic Acid] results in increased expression of RACGAP1 mRNA (PMID 19840844)
- [the compound co-treated with Okadaic Acid] results in increased expression of RAD21 mRNA (PMID 19840844)
- [the compound co-treated with Cadmium Chloride] results in increased expression of RPL7 mRNA (PMID 19840844)
- [the compound co-treated with Okadaic Acid] results in increased expression of RPL7 mRNA (PMID 19840844)
- [the compound co-treated with Tetradecanoylphorbol Acetate] results in increased expression of RPL7 mRNA (PMID 19840844)
- [the compound co-treated with Tetradecanoylphorbol Acetate] results in increased expression of RPS11 mRNA (PMID 19840844)
- [the compound co-treated with Cadmium Chloride] results in increased expression of RPS20 mRNA (PMID 19840844)
- [the compound co-treated with Okadaic Acid] results in increased expression of RPS20 mRNA (PMID 19840844)
- [the compound co-treated with Tetradecanoylphorbol Acetate] results in increased expression of RPS20 mRNA (PMID 19840844)
- [the compound co-treated with Tetradecanoylphorbol Acetate] results in increased expression of SEC61G mRNA (PMID 19840844)
- [the compound co-treated with Cadmium Chloride] results in decreased expression of SELENOP mRNA (PMID 19840844)
- [the compound co-treated with Okadaic Acid] results in decreased expression of SELENOP mRNA (PMID 19840844)
- [the compound co-treated with Tetradecanoylphorbol Acetate] results in decreased expression of SELENOP mRNA (PMID 19840844)
- [the compound co-treated with Cadmium Chloride] results in increased expression of SPP1 mRNA (PMID 19840844)
- [the compound co-treated with Okadaic Acid] results in increased expression of SPP1 mRNA (PMID 19840844)
- [the compound co-treated with Tetradecanoylphorbol Acetate] results in increased expression of SPP1 mRNA (PMID 19840844)
- [the compound co-treated with Okadaic Acid] results in increased expression of SQLE mRNA (PMID 19840844)
- [the compound co-treated with Cadmium Chloride] results in increased expression of SUMO2 mRNA (PMID 19840844)
- [the compound co-treated with Okadaic Acid] results in increased expression of SUMO2 mRNA (PMID 19840844)
- [the compound co-treated with Tetradecanoylphorbol Acetate] results in increased expression of SUMO2 mRNA (PMID 19840844)
- [the compound co-treated with Cadmium Chloride] results in increased expression of SYN1 mRNA (PMID 19840844)
- [the compound co-treated with Okadaic Acid] results in increased expression of SYN1 mRNA (PMID 19840844)
- [the compound co-treated with Tetradecanoylphorbol Acetate] results in increased expression of SYN1 mRNA (PMID 19840844)
- [the compound co-treated with Cadmium Chloride] results in decreased expression of THBS1 mRNA (PMID 19840844)
- [the compound co-treated with Okadaic Acid] results in decreased expression of THBS1 mRNA (PMID 19840844)
- [the compound co-treated with Tetradecanoylphorbol Acetate] results in decreased expression of THBS1 mRNA (PMID 19840844)
- [the compound co-treated with Cadmium Chloride] results in decreased expression of THBS2 mRNA (PMID 19840844)
- [the compound co-treated with Okadaic Acid] results in decreased expression of THBS2 mRNA (PMID 19840844)
- [the compound co-treated with Tetradecanoylphorbol Acetate] results in decreased expression of THBS2 mRNA (PMID 19840844)
- [the compound co-treated with Cadmium Chloride] results in decreased expression of TIMP2 mRNA (PMID 19840844)
- [the compound co-treated with Okadaic Acid] results in decreased expression of TIMP2 mRNA (PMID 19840844)
- [the compound co-treated with Tetradecanoylphorbol Acetate] results in decreased expression of TIMP2 mRNA (PMID 19840844)
- [the compound co-treated with Okadaic Acid] results in increased expression of TMSB4X mRNA (PMID 19840844)
- [the compound co-treated with Cadmium Chloride] results in increased expression of TOP2A mRNA (PMID 19840844)
- [the compound co-treated with Okadaic Acid] results in increased expression of TOP2A mRNA (PMID 19840844)
- [the compound co-treated with Tetradecanoylphorbol Acetate] results in increased expression of TOP2A mRNA (PMID 19840844)
- Cadmium Chloride inhibits the reaction [the compound results in increased expression of TRP53 protein] (PMID 11516527, 12135628)
- [the compound co-treated with Cadmium Chloride] results in increased expression of TRP53 mRNA (PMID 12135628)
- [the compound co-treated with Cadmium Chloride] results in decreased expression of TTC3 mRNA (PMID 19840844)
- [the compound co-treated with Okadaic Acid] results in decreased expression of TTC3 mRNA (PMID 19840844)
- [the compound co-treated with Tetradecanoylphorbol Acetate] results in decreased expression of TTC3 mRNA (PMID 19840844)
- [the compound co-treated with Cadmium Chloride] results in increased expression of TXN1 mRNA (PMID 19840844)
- [the compound co-treated with Okadaic Acid] results in increased expression of TXN1 mRNA (PMID 19840844)
- [the compound co-treated with Tetradecanoylphorbol Acetate] results in increased expression of TXN1 mRNA (PMID 19840844)
- [the compound co-treated with Cadmium Chloride] results in decreased expression of UBC mRNA (PMID 19840844)
- [the compound co-treated with Okadaic Acid] results in decreased expression of UBC mRNA (PMID 19840844)
- [the compound co-treated with Tetradecanoylphorbol Acetate] results in decreased expression of UBC mRNA (PMID 19840844)
- [the compound co-treated with Okadaic Acid] results in increased expression of UCP2 mRNA (PMID 19840844)

Effects on cell and tissue processes:
- the compound results in increased apoptotic process, in Intestine, Small, Epithelium (PMID 10753191)
- the compound results in increased DNA modification, in Intestines, Adult Stem Cells, Organoids (PMID 38563870)
- the compound results in decreased NAD biosynthetic process, in Neurons, Cell Line, Tumor (PMID 27567859)
- the compound results in increased peptidyl-tyrosine modification, in Thymocytes, Cells, Cultured (PMID 17428624)
- [the compound results in increased peptidyl-tyrosine modification] which results in increased abundance of 3-nitrotyrosine, in Thymocytes, Cells, Cultured (PMID 17428624)
- the compound results in increased positive regulation of apoptotic DNA fragmentation, in Thymocytes, Cells, Cultured (PMID 17428624)
- N-(oxo-5,6-dihydrophenanthridin-2-yl)-N,N-dimethylacetamide hydrochloride promotes the reaction [the compound results in increased positive regulation of apoptotic DNA fragmentation], in Thymocytes, Cells, Cultured (PMID 17428624)
- Acetylcysteine inhibits the reaction [the compound results in increased positive regulation of cytolysis], in Thymocytes, Cells, Cultured (PMID 17428624)
- Glutathione inhibits the reaction [the compound results in increased positive regulation of cytolysis], in Thymocytes, Cells, Cultured (PMID 17428624)
- the compound results in increased positive regulation of cytolysis, in Thymocytes, Cells, Cultured (PMID 17428624)
- N-(oxo-5,6-dihydrophenanthridin-2-yl)-N,N-dimethylacetamide hydrochloride inhibits the reaction [the compound results in increased positive regulation of cytolysis], in Thymocytes, Cells, Cultured (PMID 17428624)
- Acetylcysteine inhibits the reaction [the compound results in increased positive regulation of NAD+ ADP-ribosyltransferase activity], in Thymocytes, Cells, Cultured (PMID 17428624)
- Glutathione inhibits the reaction [the compound results in increased positive regulation of NAD+ ADP-ribosyltransferase activity], in Thymocytes, Cells, Cultured (PMID 17428624)
- the compound results in increased positive regulation of NAD+ ADP-ribosyltransferase activity, in Thymocytes, Cells, Cultured (PMID 17428624)
- N-(oxo-5,6-dihydrophenanthridin-2-yl)-N,N-dimethylacetamide hydrochloride inhibits the reaction [the compound results in increased positive regulation of NAD+ ADP-ribosyltransferase activity], in Thymocytes, Cells, Cultured (PMID 17428624)
- KLF7 protein promotes the reaction [the compound results in increased positive regulation of necrotic cell death], in Stomach, Parietal Cells, Gastric, Chief Cells, Gastric (PMID 38184286)
- the compound results in increased positive regulation of necrotic cell death, in Stomach, Parietal Cells, Gastric, Chief Cells, Gastric (PMID 38184286)

Compound: Methylnitronitrosoguanidine (MeSH D008769)
